One subsystem of iECDH1ME8569_1439, a genome-scale metabolic model of Escherichia coli DH1: 342 reactions and 254 genes (part 2 of 3).
The model file names no subsystems; reactions are grouped by the subsystem or pathway that their identifiers have in BiGG, VMH, KEGG or MetaCyc, so a group may be only a fragment of its pathway.

119. D-galactarte transport via proton symport, reversible (periplasm)
   D-Galactarate [periplasm] + H+ [periplasm] ⇌ D-Galactarate [cytosol] + H+ [cytosol]
   Genes: gudP or garP
   MetaNetX MNXR99962

120. Sn-glycerol-3-phosphocholine transport via ABC system (periplasm)
   ATP [cytosol] + Sn-Glycero-3-phosphocholine [periplasm] + H2O [cytosol] → ADP [cytosol] + Sn-Glycero-3-phosphocholine [cytosol] + H+ [cytosol] + Phosphate [cytosol]
   Genes: ugpA and ugpB and ugpC and ugpE
   MetaNetX MNXR99873

121. Galactitol transport via PEP:Pyr PTS (periplasm)
   Galactitol [periplasm] + Phosphoenolpyruvate [cytosol] → Galactitol 1-phosphate [cytosol] + Pyruvate [cytosol]
   Genes: gatA and ECDH1ME8569_o0043 and gatC and ptsH and ptsI
   MetaNetX MNXR100018

122. D-galacturonate transport via proton symport, reversible (periplasm)
   D-Galacturonate [periplasm] + H+ [periplasm] ⇌ D-Galacturonate [cytosol] + H+ [cytosol]
   Genes: exuT
   MetaNetX MNXR100020

123. Sn-glycerol-3-phosphoethanolamine transport via ABC system (periplasm)
   ATP [cytosol] + Sn-Glycero-3-phosphoethanolamine [periplasm] + H2O [cytosol] → ADP [cytosol] + Sn-Glycero-3-phosphoethanolamine [cytosol] + H+ [cytosol] + Phosphate [cytosol]
   Genes: ugpA and ugpB and ugpC and ugpE
   MetaNetX MNXR99883

124. Sn-glycerol-3-phosphoglycerol transport via ABC system (periplasm)
   ATP [cytosol] + Glycerophosphoglycerol [periplasm] + H2O [cytosol] → ADP [cytosol] + Glycerophosphoglycerol [cytosol] + H+ [cytosol] + Phosphate [cytosol]
   Genes: ugpA and ugpB and ugpC and ugpE
   MetaNetX MNXR99885

125. D-galactose transport via ABC system (periplasm), EC 3.6.3.17
   ATP [cytosol] + D-Galactose [periplasm] + H2O [cytosol] → ADP [cytosol] + D-Galactose [cytosol] + H+ [cytosol] + Phosphate [cytosol]
   Genes: (mglA and mglB and mglC) or (yjfF and ytfQ and ytfR and ytfT)
   MetaNetX MNXR100023

126. D-galactose transport in via proton symport (periplasm)
   D-Galactose [periplasm] + H+ [periplasm] → D-Galactose [cytosol] + H+ [cytosol]
   Genes: galP
   Rhea 29019, 29022; MetaNetX MNXR100026

127. D-Glucosamine 6-phosphate transport via phosphate antiport (periplasm)
   D-Glucosamine 6-phosphate [periplasm] + 2 Phosphate [cytosol] → D-Glucosamine 6-phosphate [cytosol] + 2 Phosphate [periplasm]
   Genes: uhpT
   MetaNetX MNXR100032

128. Sn-glycerol-3-phosphoethanolamine transport via ABC system (periplasm)
   ATP [cytosol] + Sn-Glycero-3-phospho-1-inositol [periplasm] + H2O [cytosol] → ADP [cytosol] + Sn-Glycero-3-phospho-1-inositol [cytosol] + H+ [cytosol] + Phosphate [cytosol]
   Genes: ugpA and ugpB and ugpC and ugpE
   MetaNetX MNXR99887

129. D-glucosamine transport via PEP:Pyr PTS (periplasm)
   D-Glucosamine [periplasm] + Phosphoenolpyruvate [cytosol] → D-Glucosamine 6-phosphate [cytosol] + Pyruvate [cytosol]
   Genes: manX and manY and manZ and ptsH and ptsI
   MetaNetX MNXR100034

130. Sn-glycerol-3-phosphoserine transport via ABC system (periplasm)
   ATP [cytosol] + Glycerophosphoserine [periplasm] + H2O [cytosol] → ADP [cytosol] + Glycerophosphoserine [cytosol] + H+ [cytosol] + Phosphate [cytosol]
   Genes: ugpA and ugpB and ugpC and ugpE
   MetaNetX MNXR99892

131. L-glutamate transport via ABC system (periplasm), EC 3.6.3.21
   ATP [cytosol] + L-Glutamate [periplasm] + H2O [cytosol] → ADP [cytosol] + L-Glutamate [cytosol] + H+ [cytosol] + Phosphate [cytosol]
   Genes: gltI and gltJ and gltK and gltL
   Rhea 29038, 29035; MetaNetX MNXR100299

132. L-glutamate transport via proton symport, reversible (periplasm)
   L-Glutamate [periplasm] + H+ [periplasm] ⇌ L-Glutamate [cytosol] + H+ [cytosol]
   Genes: gltP
   MetaNetX MNXR100300

133. 4-aminobutyrate/glutamate antiport (periplasm)
   4-Aminobutanoate [cytosol] + L-Glutamate [periplasm] ⇌ 4-Aminobutanoate [periplasm] + L-Glutamate [cytosol]
   Genes: gadC
   Rhea 28919, 28920; MetaNetX MNXR100276

134. 4-aminobutyrate transport in via proton symport (periplasm)
   4-Aminobutanoate [periplasm] + H+ [periplasm] → 4-Aminobutanoate [cytosol] + H+ [cytosol]
   Genes: gabP
   Rhea 28916, 28917; MetaNetX MNXR94994

135. D-gluconate transport via proton symport, reversible (periplasm)
   D-Gluconate [periplasm] + H+ [periplasm] ⇌ D-Gluconate [cytosol] + H+ [cytosol]
   Genes: gntP or gntU or gntT or idnT
   Rhea 28834, 28831; MetaNetX MNXR100209

136. Na+/glutamate symport (periplasm)
   L-Glutamate [periplasm] + Sodium [periplasm] → L-Glutamate [cytosol] + Sodium [cytosol]
   Genes: gltS
   Rhea 29034, 29033; MetaNetX MNXR100285

137. Glyceraldehyde facilitated diffusion (periplasm)
   D-Glyceraldehyde [periplasm] ⇌ D-Glyceraldehyde [cytosol]
   Genes: glpF
   MetaNetX MNXR100311

138. Glycine betaine transport via ABC system (periplasm)
   ATP [cytosol] + Glycine betaine [periplasm] + H2O [cytosol] → ADP [cytosol] + Glycine betaine [cytosol] + H+ [cytosol] + Phosphate [cytosol]
   Genes: yehW and yehX and yehY and osmF
   Rhea 32784, 32785; MetaNetX MNXR100314

139. Glycine betaine transport via proton symport (periplasm)
   Glycine betaine [periplasm] + H+ [periplasm] → Glycine betaine [cytosol] + H+ [cytosol]
   Genes: yeaV or proP
   MetaNetX MNXR100315

140. D-glucarate transport via proton symport, reversible (periplasm)
   D-Glucarate [periplasm] + H+ [periplasm] ⇌ D-Glucarate [cytosol] + H+ [cytosol]
   Genes: garP or gudP
   MetaNetX MNXR100221

141. Sn-Glycerol 2-phosphate transport via ABC system (periplasm)
   ATP [cytosol] + Glycerol 2-phosphate [periplasm] + H2O [cytosol] → ADP [cytosol] + Glycerol 2-phosphate [cytosol] + H+ [cytosol] + Phosphate [cytosol]
   Genes: ugpA and ugpB and ugpC and ugpE
   Rhea 34761, 34759; MetaNetX MNXR100318

142. D-glucuronate transport via proton symport, reversible (periplasm)
   D-Glucuronate [periplasm] + H+ [periplasm] ⇌ D-Glucuronate [cytosol] + H+ [cytosol]
   Genes: kdgT or exuT
   Rhea 28956, 28958; MetaNetX MNXR100234

143. Sn-Glycerol 3-phosphate transport via ABC system (periplasm), EC 3.6.3.20
   ATP [cytosol] + Glycerol 3-phosphate [periplasm] + H2O [cytosol] → ADP [cytosol] + Glycerol 3-phosphate [cytosol] + H+ [cytosol] + Phosphate [cytosol]
   Genes: ugpA and ugpB and ugpC and ugpE
   Rhea 21669, 21670; MetaNetX MNXR100320

144. Glycerol-3-phosphate : phosphate antiporter (periplasm)
   Glycerol 3-phosphate [periplasm] + Phosphate [cytosol] → Glycerol 3-phosphate [cytosol] + Phosphate [periplasm]
   Genes: glpT
   Rhea 29016, 29015; MetaNetX MNXR100321

145. D-glycerate transport via proton symport, reversible (periplasm)
   (R)-Glycerate [periplasm] + H+ [periplasm] ⇌ (R)-Glycerate [cytosol] + H+ [cytosol]
   Genes: gudP or garP
   MetaNetX MNXR100322

146. D-glucose transport via ABC system (periplasm), EC 3.6.3.17
   ATP [cytosol] + D-Glucose [periplasm] + H2O [cytosol] → ADP [cytosol] + D-Glucose [cytosol] + H+ [cytosol] + Phosphate [cytosol]
   Genes: mglA and mglB and mglC
   MetaNetX MNXR100236

147. D-glucose transport via PEP:Pyr PTS (periplasm)
   D-Glucose [periplasm] + Phosphoenolpyruvate [cytosol] → D-Glucose 6-phosphate [cytosol] + Pyruvate [cytosol]
   Genes: (crr and malX and ptsH and ptsI) or (crr and ptsG and ptsH and ptsI) or (manX and manY and manZ and ptsH and ptsI)
   MetaNetX MNXR100237

148. D-glucose transport in via proton symport (periplasm)
   D-Glucose [periplasm] + H+ [periplasm] → D-Glucose [cytosol] + H+ [cytosol]
   Genes: galP
   MetaNetX MNXR100238

149. L-glutamine transport via ABC system (periplasm), EC 3.6.3.21
   ATP [cytosol] + L-Glutamine [periplasm] + H2O [cytosol] → ADP [cytosol] + L-Glutamine [cytosol] + H+ [cytosol] + Phosphate [cytosol]
   Genes: glnH and glnP and glnQ
   Rhea 29895, 29897; MetaNetX MNXR100258

150. Glycolate transport via proton symport, reversible (periplasm)
   Glycolate [periplasm] + H+ [periplasm] ⇌ Glycolate [cytosol] + H+ [cytosol]
   Genes: lldP or glcA
   Rhea 29414, 29413; MetaNetX MNXR100334

151. Glycolate transport via sodium symport (periplasm)
   Glycolate [periplasm] + Sodium [periplasm] → Glycolate [cytosol] + Sodium [cytosol]
   Genes: actP
   MetaNetX MNXR100335

152. Glycerol transport via channel (periplasm)
   Glycerol [cytosol] ⇌ Glycerol [periplasm]
   Genes: glpF (can also be spontaneous)
   Rhea 29676, 29678; MetaNetX MNXR100343

153. Glycine transport in via proton symport (periplasm)
   Glycine [periplasm] + H+ [periplasm] → Glycine [cytosol] + H+ [cytosol]
   Genes: cycA or yeaV
   Rhea 28901, 28902; MetaNetX MNXR100368

154. Glycine transport in via proton symport (periplasm)
   Glycine [periplasm] + H+ [periplasm] ⇌ Glycine [cytosol] + H+ [cytosol]
   Rhea 28901, 28902; MetaNetX MNXR100368

155. Glycine transport in via sodium symport (periplasm)
   Glycine [periplasm] + Sodium [periplasm] → Glycine [cytosol] + Sodium [cytosol]
   Genes: yaaJ
   MetaNetX MNXR100351

156. H2O transport via diffusion (periplasm)
   H2O [periplasm] ⇌ H2O [cytosol]
   Genes: aqpZ (can also be spontaneous)
   Rhea 29668, 29669; MetaNetX MNXR98641

157. H2s transport (periplasm)
   Hydrogen sulfide [cytosol] → Hydrogen sulfide [periplasm]
   Genes: none (spontaneous)
   MetaNetX MNXR100494

158. Hydrogen transport diffusion (periplasm)
   Hydrogen [periplasm] ⇌ Hydrogen [cytosol]
   Genes: none (spontaneous)
   MetaNetX MNXR100495

159. Guanosine transport in via proton symport (periplasm)
   Guanosine [periplasm] + H+ [periplasm] → Guanosine [cytosol] + H+ [cytosol]
   Genes: nupG
   MetaNetX MNXR100434

160. 3-hydroxycinnamic acid transport via proton symport, reversible (periplasm)
   3-hydroxycinnamic acid [periplasm] + H+ [periplasm] ⇌ 3-hydroxycinnamic acid [cytosol] + H+ [cytosol]
   Genes: mhpT
   MetaNetX MNXR100570

161. Hexanoate transport via proton symport, reversible (periplasm)
   H+ [periplasm] + Hexanoate (n-C6:0) [periplasm] ⇌ H+ [cytosol] + Hexanoate (n-C6:0) [cytosol]
   Genes: atoE
   MetaNetX MNXR100622

162. Guanine transport in via proton symport (periplasm)
   Guanine [periplasm] + H+ [periplasm] → Guanine [cytosol] + H+ [cytosol]
   Genes: yicE
   MetaNetX MNXR100466

163. Guanine transport via diffusion (periplasm)
   Guanine [periplasm] ⇌ Guanine [cytosol]
   MetaNetX MNXR100465

164. L-histidine transport via ABC system (periplasm), EC 3.6.3.21
   ATP [cytosol] + H2O [cytosol] + L-Histidine [periplasm] → ADP [cytosol] + H+ [cytosol] + L-Histidine [cytosol] + Phosphate [cytosol]
   Genes: hisJ and hisM and hisP and hisQ
   Rhea 29893, 29894; MetaNetX MNXR100644

165. L-histidine reversible transport via proton symport (periplasm)
   H+ [periplasm] + L-Histidine [periplasm] ⇌ H+ [cytosol] + L-Histidine [cytosol]
   Genes: aroP
   Rhea 37049, 37050; MetaNetX MNXR100645

166. 3-(3-hydroxyphenyl)propionate transport via proton symport, reversible (periplasm)
   3-(3-hydroxy-phenyl)propionate [periplasm] + H+ [periplasm] ⇌ 3-(3-hydroxy-phenyl)propionate [cytosol] + H+ [cytosol]
   Genes: mhpT
   Rhea 28910, 28907; MetaNetX MNXR100696

167. L-homoserineserine efflux via proton symport
   H+ [periplasm] + L-Homoserine [cytosol] → H+ [cytosol] + L-Homoserine [periplasm]
   Genes: rhtA or rhtB
   Rhea 29004, 29003; MetaNetX MNXR100676

168. L-isoleucine transport via ABC system (periplasm)
   ATP [cytosol] + H2O [cytosol] + L-Isoleucine [periplasm] → ADP [cytosol] + H+ [cytosol] + L-Isoleucine [cytosol] + Phosphate [cytosol]
   Genes: livF and livG and livH and livJ and livM
   Rhea 29820, 29819; MetaNetX MNXR100821

169. L-isoleucine reversible transport via proton symport (periplasm)
   H+ [periplasm] + L-Isoleucine [periplasm] ⇌ H+ [cytosol] + L-Isoleucine [cytosol]
   Genes: brnQ
   MetaNetX MNXR100822

170. Na+/myo-inositol symporter (periplasm)
   Myo-Inositol [periplasm] + Sodium [periplasm] → Myo-Inositol [cytosol] + Sodium [cytosol]
   Genes: yidK
   MetaNetX MNXR100840

171. Hypoxanthine transport (periplasm)
   Hypoxanthine [periplasm] ⇌ Hypoxanthine [cytosol]
   MetaNetX MNXR100749

172. Inosine transport in via proton symport (periplasm)
   H+ [periplasm] + Inosine [periplasm] → H+ [cytosol] + Inosine [cytosol]
   Genes: nupG
   Rhea 29965, 29964; MetaNetX MNXR100850

173. Inosine transport in via proton symport (periplasm)
   H+ [periplasm] + Inosine [periplasm] ⇌ H+ [cytosol] + Inosine [cytosol]
   Genes: xapB
   Rhea 29965, 29964; MetaNetX MNXR100850

174. Isethionate transport via ABC system (periplasm)
   ATP [cytosol] + H2O [cytosol] + Isethionic acid [periplasm] → ADP [cytosol] + H+ [cytosol] + Isethionic acid [cytosol] + Phosphate [cytosol]
   Genes: (tauA and tauB and tauC) or (ssuA and ssuB and ssuC)
   MetaNetX MNXR100880

175. KDO(2)-lipid IV A transport via ABC system (periplasm)
   ATP [cytosol] + H2O [cytosol] + KDO(2)-lipid IV(A) [cytosol] → ADP [cytosol] + H+ [cytosol] + KDO(2)-lipid IV(A) [periplasm] + Phosphate [cytosol]
   Genes: msbA
   Rhea 35248, 35249; MetaNetX MNXR100899

176. L-idonate transport via proton symport, reversible (periplasm), EC 3.6.3
   H+ [periplasm] + L-Idonate [periplasm] ⇌ H+ [cytosol] + L-Idonate [cytosol]
   Genes: idnT
   Rhea 29572, 29573; MetaNetX MNXR100803

177. L-lactate reversible transport via proton symport (periplasm)
   H+ [periplasm] + L-Lactate [periplasm] ⇌ H+ [cytosol] + L-Lactate [cytosol]
   Genes: lldP or glcA
   Rhea 29418, 29415; MetaNetX MNXR101277

178. L-alanyl-D-glutamate transport in via proton symport (periplasm)
   L-alanine-D-glutamate [periplasm] + H+ [periplasm] → L-alanine-D-glutamate [cytosol] + H+ [cytosol]
   Genes: ydgR or yhiP or yjdL or ybgH
   Rhea 35123, 35126; MetaNetX MNXR101004

179. L-alanyl-L-glutamate transport in via proton symport (periplasm)
   L-alanine-L-glutamate [periplasm] + H+ [periplasm] → L-alanine-L-glutamate [cytosol] + H+ [cytosol]
   Genes: ydgR or yhiP or yjdL or ybgH
   Rhea 35131, 35132; MetaNetX MNXR101006

180. L-leucine transport via ABC system (periplasm)
   ATP [cytosol] + H2O [cytosol] + L-Leucine [periplasm] → ADP [cytosol] + H+ [cytosol] + L-Leucine [cytosol] + Phosphate [cytosol]
   Genes: (livF and livG and livH and livJ and livM) or (livF and livG and livH and livK and livM)
   Rhea 29810, 29808; MetaNetX MNXR101054

181. L-leucine reversible transport via proton symport (periplasm)
   H+ [periplasm] + L-Leucine [periplasm] ⇌ H+ [cytosol] + L-Leucine [cytosol]
   Genes: brnQ
   MetaNetX MNXR101055

182. Lipoate transport via proton symport (periplasm)
   H+ [periplasm] + Lipoate [periplasm] → H+ [cytosol] + Lipoate [cytosol]
   MetaNetX MNXR101091

183. D-Malate transport via proton symport (2 H) (periplasm)
   2 H+ [periplasm] + D-Malate [periplasm] → 2 H+ [cytosol] + D-Malate [cytosol]
   Genes: dctA
   Rhea 28715, 28716; MetaNetX MNXR101340

184. Maltohexaose transport via ABC system (periplasm)
   ATP [cytosol] + H2O [cytosol] + Maltohexaose [periplasm] → ADP [cytosol] + H+ [cytosol] + Maltohexaose [cytosol] + Phosphate [cytosol]
   Genes: malE and malF and malG and malK
   MetaNetX MNXR101353

185. Maltopentaose transport via ABC system (periplasm)
   ATP [cytosol] + H2O [cytosol] + Maltopentaose [periplasm] → ADP [cytosol] + H+ [cytosol] + Maltopentaose [cytosol] + Phosphate [cytosol]
   Genes: malE and malF and malG and malK
   MetaNetX MNXR101355

186. Maltotriose transport via ABC system (periplasm), EC 3.6.3
   ATP [cytosol] + H2O [cytosol] + Maltotriose [periplasm] → ADP [cytosol] + H+ [cytosol] + Maltotriose [cytosol] + Phosphate [cytosol]
   Genes: malE and malF and malG and malK
   MetaNetX MNXR101358

187. L-Lyxose transport via proton symport (periplasm)
   H+ [periplasm] + L-Lyxose [periplasm] → H+ [cytosol] + L-Lyxose [cytosol]
   Genes: rhaT
   MetaNetX MNXR101271

188. Maltotetraose transport via ABC system (periplasm), EC 3.6.3
   ATP [cytosol] + H2O [cytosol] + Maltotetraose [periplasm] → ADP [cytosol] + H+ [cytosol] + Maltotetraose [cytosol] + Phosphate [cytosol]
   Genes: malE and malF and malG and malK
   MetaNetX MNXR101360

189. Maltose transport via ABC system (periplasm), EC 3.6.3.19
   ATP [cytosol] + H2O [cytosol] + Maltose [periplasm] → ADP [cytosol] + H+ [cytosol] + Maltose [cytosol] + Phosphate [cytosol]
   Genes: malE and malF and malG and malK
   Rhea 22134, 22135; MetaNetX MNXR101362

190. Maltose transport via PEP:Pyr PTS (periplasm)
   Maltose [periplasm] + Phosphoenolpyruvate [cytosol] → Maltose 6'-phosphate [cytosol] + Pyruvate [cytosol]
   Genes: crr and malX and ptsH and ptsI
   MetaNetX MNXR101363

191. Mannose-6-phosphate transport via phosphate antiport (periplasm)
   D-Mannose 6-phosphate [periplasm] + 2 Phosphate [cytosol] → D-Mannose 6-phosphate [cytosol] + 2 Phosphate [periplasm]
   Genes: uhpT
   MetaNetX MNXR101384

192. 2-O-alpha-mannosyl-D-glycerate transport via PEP:Pyr PTS (periplasm)
   2(alpha-D-Mannosyl)-D-glycerate [periplasm] + Phosphoenolpyruvate [cytosol] → 2(alpha-D-Mannosyl-6-phosphate)-D-glycerate [cytosol] + Pyruvate [cytosol]
   Genes: mngA and ptsH and ptsI
   MetaNetX MNXR101394

193. D-mannose transport via PEP:Pyr PTS (periplasm)
   D-Mannose [periplasm] + Phosphoenolpyruvate [cytosol] → D-Mannose 6-phosphate [cytosol] + Pyruvate [cytosol]
   Genes: manX and manY and manZ and ptsH and ptsI
   MetaNetX MNXR101401

194. Methanol reversible transport via diffusion (periplasm)
   Methanol [periplasm] ⇌ Methanol [cytosol]
   Genes: none (spontaneous)
   Rhea 34873, 34872; MetaNetX MNXR101464

195. D-methionine transport via ABC system (periplasm)
   ATP [cytosol] + H2O [cytosol] + D-Methionine [periplasm] → ADP [cytosol] + H+ [cytosol] + D-Methionine [cytosol] + Phosphate [cytosol]
   Genes: metI and metN and metQ
   Rhea 29770, 29767; MetaNetX MNXR101472

196. L-methionine S-oxide transport via ABC system (periplasm)
   ATP [cytosol] + H2O [cytosol] + L-Methionine Sulfoxide [periplasm] → ADP [cytosol] + H+ [cytosol] + L-Methionine Sulfoxide [cytosol] + Phosphate [cytosol]
   MetaNetX MNXR101482

197. Methanesulfonate transport via ABC system (periplasm)
   ATP [cytosol] + H2O [cytosol] + Methanesulfonate [periplasm] → ADP [cytosol] + H+ [cytosol] + Methanesulfonate [cytosol] + Phosphate [cytosol]
   Genes: ssuA and ssuB and ssuC
   MetaNetX MNXR101741

198. L-methionine R-oxide transport via ABC system (periplasm)
   ATP [cytosol] + H2O [cytosol] + L-methionine-R-sulfoxide [periplasm] → ADP [cytosol] + H+ [cytosol] + L-methionine-R-sulfoxide [cytosol] + Phosphate [cytosol]
   MetaNetX MNXR138592

199. L-methionine transport via ABC system (periplasm)
   ATP [cytosol] + H2O [cytosol] + L-Methionine [periplasm] → ADP [cytosol] + H+ [cytosol] + L-Methionine [cytosol] + Phosphate [cytosol]
   Genes: metI and metN and metQ
   Rhea 29780, 29779; MetaNetX MNXR101489

200. Nicotinic acid uptake (periplasm)
   Nicotinate [periplasm] → Nicotinate [cytosol]
   MetaNetX MNXR101808

201. NMN permease (periplasm)
   NMN [periplasm] → NMN [cytosol]
   Genes: pnuC
   Rhea 28485, 28483; MetaNetX MNXR101972

202. NMN transport via NMN glycohydrolase (periplasm), EC 3.2.2.14
   H2O [cytosol] + NMN [periplasm] → H+ [cytosol] + Nicotinamide [cytosol] + Alpha-D-Ribose 5-phosphate [cytosol]
   MetaNetX MNXR101974

203. S-methylmethionine permease (periplasm)
   H+ [periplasm] + S-Methyl-L-methionine [periplasm] → H+ [cytosol] + S-Methyl-L-methionine [cytosol]
   Genes: mmuP
   MetaNetX MNXR101658

204. Orotate transport via proton symport (2 H) (periplasm)
   2 H+ [periplasm] + Orotate [periplasm] → 2 H+ [cytosol] + Orotate [cytosol]
   Genes: dctA
   Rhea 29349, 29348; MetaNetX MNXR102229

205. Phosphatidate transport via ABC system (n-C12:0, periplasm)
   ATP [cytosol] + H2O [cytosol] + 1,2-didodecanoyl-sn-glycerol 3-phosphate [cytosol] → ADP [cytosol] + H+ [cytosol] + 1,2-didodecanoyl-sn-glycerol 3-phosphate [periplasm] + Phosphate [cytosol]
   Genes: msbA
   MetaNetX MNXR102304

206. Phosphatidate transport via ABC system (n-C14:0, periplasm)
   ATP [cytosol] + H2O [cytosol] + 1,2-ditetradecanoyl-sn-glycerol 3-phosphate [cytosol] → ADP [cytosol] + H+ [cytosol] + 1,2-ditetradecanoyl-sn-glycerol 3-phosphate [periplasm] + Phosphate [cytosol]
   Genes: msbA
   MetaNetX MNXR102305

207. Phosphatidate transport via ABC system (n-C14:1, periplasm)
   ATP [cytosol] + H2O [cytosol] + 1,2-ditetradec-7-enoyl-sn-glycerol 3-phosphate [cytosol] → ADP [cytosol] + H+ [cytosol] + 1,2-ditetradec-7-enoyl-sn-glycerol 3-phosphate [periplasm] + Phosphate [cytosol]
   Genes: msbA
   MetaNetX MNXR102306

208. Phosphatidate transport via ABC system (n-C16:0, periplasm)
   ATP [cytosol] + H2O [cytosol] + 1,2-dihexadecanoyl-sn-glycerol 3-phosphate [cytosol] → ADP [cytosol] + H+ [cytosol] + 1,2-dihexadecanoyl-sn-glycerol 3-phosphate [periplasm] + Phosphate [cytosol]
   Genes: msbA
   MetaNetX MNXR102307

209. Phosphatidate transport via ABC system (n-C16:1, periplasm)
   ATP [cytosol] + H2O [cytosol] + 1,2-dihexadec-9-enoyl-sn-glycerol 3-phosphate [cytosol] → ADP [cytosol] + H+ [cytosol] + 1,2-dihexadec-9-enoyl-sn-glycerol 3-phosphate [periplasm] + Phosphate [cytosol]
   Genes: msbA
   MetaNetX MNXR102308

210. Phosphatidate transport via ABC system (n-C18:0, periplasm)
   ATP [cytosol] + H2O [cytosol] + 1,2-dioctadecanoyl-sn-glycerol 3-phosphate [cytosol] → ADP [cytosol] + H+ [cytosol] + 1,2-dioctadecanoyl-sn-glycerol 3-phosphate [periplasm] + Phosphate [cytosol]
   Genes: msbA
   MetaNetX MNXR102309

211. Phosphatidate transport via ABC system (n-C18:1, periplasm)
   ATP [cytosol] + H2O [cytosol] + 1,2-dioctadec-11-enoyl-sn-glycerol 3-phosphate [cytosol] → ADP [cytosol] + H+ [cytosol] + 1,2-dioctadec-11-enoyl-sn-glycerol 3-phosphate [periplasm] + Phosphate [cytosol]
   Genes: msbA
   MetaNetX MNXR102310

212. Phenylacetaldehyde reversible transport via proton symport (periplasm)
   H+ [periplasm] + Phenylacetaldehyde [periplasm] ⇌ H+ [cytosol] + Phenylacetaldehyde [cytosol]
   MetaNetX MNXR102313

213. Phosphatidylethanolamine transport via ABC system (n-C12:0, periplasm)
   ATP [cytosol] + H2O [cytosol] + Phosphatidylethanolamine (didodecanoyl, n-C12:0) [cytosol] → ADP [cytosol] + H+ [cytosol] + Phosphatidylethanolamine (didodecanoyl, n-C12:0) [periplasm] + Phosphate [cytosol]
   Genes: msbA
   MetaNetX MNXR102441

214. Phosphatidylethanolamine transport via ABC system (n-C14:0, periplasm)
   ATP [cytosol] + H2O [cytosol] + Phosphatidylethanolamine (ditetradecanoyl, n-C14:0) [cytosol] → ADP [cytosol] + H+ [cytosol] + Phosphatidylethanolamine (ditetradecanoyl, n-C14:0) [periplasm] + Phosphate [cytosol]
   Genes: msbA
   MetaNetX MNXR102442

215. Phosphatidylglycerophosphate transport via ABC system (n-C12:0, periplasm)
   ATP [cytosol] + H2O [cytosol] + Phosphatidylglycerophosphate (didodecanoyl, n-C12:0) [cytosol] → ADP [cytosol] + H+ [cytosol] + Phosphatidylglycerophosphate (didodecanoyl, n-C12:0) [periplasm] + Phosphate [cytosol]
   Genes: msbA
   MetaNetX MNXR102550

216. Phosphatidylglycerophosphate transport via ABC system (n-C14:0, periplasm)
   ATP [cytosol] + H2O [cytosol] + Phosphatidylglycerophosphate (ditetradecanoyl, n-C14:0) [cytosol] → ADP [cytosol] + H+ [cytosol] + Phosphatidylglycerophosphate (ditetradecanoyl, n-C14:0) [periplasm] + Phosphate [cytosol]
   Genes: msbA
   MetaNetX MNXR102551

217. Phosphatidylglycerophosphate transport via ABC system (n-C14:1, periplasm)
   ATP [cytosol] + H2O [cytosol] + Phosphatidylglycerophosphate (ditetradec-7-enoyl, n-C14:1) [cytosol] → ADP [cytosol] + H+ [cytosol] + Phosphatidylglycerophosphate (ditetradec-7-enoyl, n-C14:1) [periplasm] + Phosphate [cytosol]
   Genes: msbA
   MetaNetX MNXR102552

218. Phosphatidylglycerophosphate transport via ABC system (n-C16:0, periplasm)
   ATP [cytosol] + H2O [cytosol] + Phosphatidylglycerophosphate (dihexadecanoyl, n-C16:0) [cytosol] → ADP [cytosol] + H+ [cytosol] + Phosphatidylglycerophosphate (dihexadecanoyl, n-C16:0) [periplasm] + Phosphate [cytosol]
   Genes: msbA
   MetaNetX MNXR102553

219. Phosphatidylglycerophosphate transport via ABC system (n-C16:1, periplasm)
   ATP [cytosol] + H2O [cytosol] + Phosphatidylglycerophosphate (dihexadec-9-enoyl, n-C16:1) [cytosol] → ADP [cytosol] + H+ [cytosol] + Phosphatidylglycerophosphate (dihexadec-9-enoyl, n-C16:1) [periplasm] + Phosphate [cytosol]
   Genes: msbA
   MetaNetX MNXR102554

220. Phosphatidylglycerophosphate transport via ABC system (n-C18:0, periplasm)
   ATP [cytosol] + H2O [cytosol] + Phosphatidylglycerophosphate (dioctadecanoyl, n-C18:0) [cytosol] → ADP [cytosol] + H+ [cytosol] + Phosphatidylglycerophosphate (dioctadecanoyl, n-C18:0) [periplasm] + Phosphate [cytosol]
   Genes: msbA
   MetaNetX MNXR102555

221. Phosphatidylethanolamine transport via ABC system (n-C14:1, periplasm)
   ATP [cytosol] + H2O [cytosol] + Phosphatidylethanolamine (ditetradec-7-enoyl, n-C14:1) [cytosol] → ADP [cytosol] + H+ [cytosol] + Phosphatidylethanolamine (ditetradec-7-enoyl, n-C14:1) [periplasm] + Phosphate [cytosol]
   Genes: msbA
   MetaNetX MNXR102443

222. Phosphatidylethanolamine transport via ABC system (n-C16:0, periplasm)
   ATP [cytosol] + H2O [cytosol] + Phosphatidylethanolamine (dihexadecanoyl, n-C16:0) [cytosol] → ADP [cytosol] + H+ [cytosol] + Phosphatidylethanolamine (dihexadecanoyl, n-C16:0) [periplasm] + Phosphate [cytosol]
   Genes: msbA
   MetaNetX MNXR102444

223. Phosphatidylethanolamine transport via ABC system (n-C16:1, periplasm)
   ATP [cytosol] + H2O [cytosol] + Phosphatidylethanolamine (dihexadec-9enoyl, n-C16:1) [cytosol] → ADP [cytosol] + H+ [cytosol] + Phosphatidylethanolamine (dihexadec-9enoyl, n-C16:1) [periplasm] + Phosphate [cytosol]
   Genes: msbA
   MetaNetX MNXR102445

224. Phosphatidylethanolamine transport via ABC system (n-C18:0, periplasm)
   ATP [cytosol] + H2O [cytosol] + Phosphatidylethanolamine (dioctadecanoyl, n-C18:0) [cytosol] → ADP [cytosol] + H+ [cytosol] + Phosphatidylethanolamine (dioctadecanoyl, n-C18:0) [periplasm] + Phosphate [cytosol]
   Genes: msbA
   MetaNetX MNXR102450

225. Phosphatidylglycerophosphate transport via ABC system (n-C18:1, periplasm)
   ATP [cytosol] + H2O [cytosol] + Phosphatidylglycerophosphate (dioctadec-11-enoyl, n-C18:1) [cytosol] → ADP [cytosol] + H+ [cytosol] + Phosphatidylglycerophosphate (dioctadec-11-enoyl, n-C18:1) [periplasm] + Phosphate [cytosol]
   Genes: msbA
   MetaNetX MNXR102558

Subsystem: Transport, Inner Membrane